# PCDH7
Organism: Homo sapiens
Protein name: Protocadherin-7

Receptors in cell-cell communication lists:
- CXCR4 (C-X-C chemokine receptor type 4): listed by NicheNet v1; predicted
- DDR2 (Discoidin domain-containing receptor 2): listed by NicheNet v1; predicted
- DLG1 (MAGUK scaffold protein DLG1): listed by NicheNet v1; predicted
- DSC2 (Desmocollin-2): listed by NicheNet v1; predicted
- DSG2 (Desmoglein-2): listed by NicheNet v1; predicted
- EPHA2 (Ephrin type-A receptor 2): listed by NicheNet v1; predicted
- EPHB4 (Ephrin type-B receptor 4): listed by NicheNet v1; predicted
- FZD5 (Frizzled-5): listed by NicheNet v1; predicted
- FZD6 (Frizzled-6): listed by NicheNet v1; predicted
- INSR (Insulin receptor): listed by NicheNet v1; predicted
- LIFR (Leukemia inhibitory factor receptor): listed by NicheNet v1; predicted
- LRP10 (Low-density lipoprotein receptor-related protein 10): listed by NicheNet v1; predicted
- LRP6 (Low-density lipoprotein receptor-related protein 6): listed by NicheNet v1; predicted
- LRP8 (Low-density lipoprotein receptor-related protein 8): listed by NicheNet v1; predicted
- LSR (Lipolysis-stimulated lipoprotein receptor): listed by NicheNet v1; predicted
- PTK7 (Inactive tyrosine-protein kinase 7): listed by NicheNet v1; predicted
- ROR1 (Inactive tyrosine-protein kinase transmembrane receptor ROR1): listed by NicheNet v1; predicted
- ROR2 (Tyrosine-protein kinase transmembrane receptor ROR2): listed by NicheNet v1; predicted
- RYK (Inactive tyrosine-protein kinase RYK): listed by NicheNet v1; predicted
- SEC63 (Translocation protein SEC63 homolog): listed by NicheNet v1; predicted
- UNC5B (Netrin receptor UNC5B): listed by NicheNet v1; predicted
- XPR1 (Solute carrier family 53 member 1): listed by NicheNet v1; predicted